Rptor (MGI:MGI:1921620)
Organism: Mus musculus
Type: Gene Ontology causal activity model

Other statements:
- Rptor (part of TORC1 complex) [sequence orthology: PMID 15467718]